References for The Putative Beta-Barrel Porin-2 (BBP2) Family (TC 1.B.66)

Wang, S., D. Zhao, W. Zhang, and X. Lu. (2019). Identification of a cell-surface protein involved in glucose assimilation and disruption of the crystalline region of cellulose by Cytophaga hutchinsonii. J Ind Microbiol Biotechnol 46: 1479-1490.